PRMT5
Organism: Homo sapiens
Identifier: O14744
Protein name: Protein arginine N-methyltransferase 5

Regulation collected from pathway and interaction resources:
1. JAK2 (Tyrosine-protein kinase JAK2) inhibits PRMT5 [HINT, HPRD, Lit-BM-17, PhosphoPoint, PhosphoSite, REACH, Reactome, SIGNOR, Sparser, iPTMnet; PMID 10531356, 21316606, 25662273, 30289978]
2. STK11 (Serine/threonine-protein kinase STK11) activates PRMT5 [PhosphoSite, REACH, SIGNOR; PMID 30289978, 32743345]
3. JAK1 (Tyrosine-protein kinase JAK1) acts on PRMT5 [HPRD, PhosphoPoint; PMID 10531356]
4. JAK3 (Tyrosine-protein kinase JAK3) acts on PRMT5 [HPRD, PhosphoPoint; PMID 10531356]
5. ROCK1 (Rho-associated protein kinase 1) acts on PRMT5 [PhosphoSite; PMID 28074910]
6. SRC (Proto-oncogene tyrosine-protein kinase Src) inhibits PRMT5 [PhosphoSite, REACH, SIGNOR, Sparser; PMID 32759981]
7. TYK2 (Non-receptor tyrosine-protein kinase TYK2) acts on PRMT5 [HPRD, PhosphoPoint; PMID 10531356]
8. ESR1 (Estrogen receptor) regulates transcription of PRMT5 [HTRIdb; PMID 18414489]
9. hsa-miR-19a targets the mRNA of PRMT5 [miRTarBase; PMID 18694959]
10. hsa-miR-25-3p targets the mRNA of PRMT5 [miRTarBase; PMID 18694959]
11. hsa-miR-32-5p targets the mRNA of PRMT5 [miRTarBase; PMID 18694959]
12. hsa-miR-92b-3p targets the mRNA of PRMT5 [miRTarBase; PMID 18694959]
13. hsa-miR-96 targets the mRNA of PRMT5 [miRTarBase; PMID 18694959]
14. Phosphorylation at Thr80 by ROCK1 [PhosphoSite]
15. Phosphorylation at Thr132 by STK11 [PhosphoSite, REACH; PMID 32743345]
16. Phosphorylation at Thr139 by STK11 [PhosphoSite, SIGNOR; PMID 30289978]
17. Phosphorylation at Thr144 by STK11 [PhosphoSite, SIGNOR; PMID 30289978]
18. Phosphorylation at Tyr297 by JAK2 [PhosphoSite, Reactome, SIGNOR; PMID 21316606]
19. Phosphorylation at Tyr304 by JAK2 [PhosphoSite, REACH, Reactome, Sparser; PMID 25662273, 30289978]
20. Phosphorylation at Tyr307 by JAK2 [PhosphoSite, Reactome]
21. Phosphorylation at Tyr324 by SRC [PhosphoSite, REACH, SIGNOR, Sparser; PMID 32759981]
22. Binding partners, no direction known: CAPN1 [HPRD, SPIKE; PMID 12358155]; CLNS1A [HINT, HPRD, IntAct, Lit-BM-17; PMID 11713266, 11756452, 18984161, 19520849, 21081503, 34358446, 35271311, 9556550, 22365833]; COPRS [BioGRID, HINT, IntAct, Lit-BM-17, SPIKE; PMID 22193545, 18404153, 33961781]; DNMT3A [DIP, IntAct; PMID 19234465]; GRB2 [HINT, IntAct, SPIKE; PMID 12577067, 32814053, 17145710]; H2AC4 [HINT, SPIKE; PMID 30082494, 35046516, 35149174, 15670829]; MBP [HPRD, SPIKE; PMID 11152681, 16713569]; NFE4 [BioGRID, DIP; PMID 19234465]; OLA1 [HPRD, SPIKE; PMID 16169070, 17145710]; PHYHIP [HPRD, SPIKE; PMID 16169070]; PRMT5 [BioGRID, DIP, HINT, HPRD, IntAct, Lit-BM-17; PMID 11152681, 23071334, 11756452, 34342224, 34737197, 37562960, 10531356, 22365833]; RBM23 [IntAct, Lit-BM-17; PMID 22365833, 23455924]; RIOK1 [HINT, IntAct; PMID 21081503, 25852190, 32707033, 33624332, 34358446, 35271311]; SNRPD1 [HINT, HPRD; PMID 11713266, 18984161, 21081503]; SNRPD3 [HINT, HPRD; PMID 11713266, 33961781]; WDR77 [BioGRID, DIP, HINT, HPRD, IntAct, Lit-BM-17; PMID 25927346, 26763441, 29518110, 34326253, 23071334, 11756452, 12972618, 18404153, 20951943, 23892143, 25915199, 26912361, 26985292, 30034588, 31312404, 32944135, 33624332, 33755451, 33755465, 34342224, 34358446, 34737197, 35041419, 35594650, 35926325, 36192627, 36545438, 37562960, 38595098, 22365833, 21316606, 22169276]; YWHAB [DOMINO, HINT, SPIKE; PMID 15324660, 36931259]; YWHAQ [HPRD, SPIKE; PMID 15324660]; YWHAZ [DOMINO, HINT, IntAct, Lit-BM-17, SPIKE; PMID 15324660, 23455924]

Intercellular roles and location: intracellular, receptor